# BRINP3
Organism: Homo sapiens
Identifier: Q76B58
Protein name: BMP/retinoic acid-inducible neural-specific protein 3

Regulation collected from pathway and interaction resources:
- AR (Androgen receptor) regulates transcription of BRINP3 [HTRIdb; PMID 20610535]

Intercellular roles and location: ecm, intracellular, ligand, secreted, transmembrane, transmembrane predicted